Relations of Homo sapiens FOXH1 in Comparative Toxicogenomics Database, through Pathway Commons
This database curates links between chemicals and genes. Its gene-to-gene pairs are inferred by rule, often only because both genes are linked to the same chemical, so the cited papers may not show a direct effect.

FOXH1 has its expression controlled by NOG [PMID 27188386].
FOXH1 is affected by N(alpha)-methyl-L-tryptophan [PMID 31054353]; Zinc deficiency [PMID 18356318]; aflatoxin B1 [PMID 32234424]; belinostat [PMID 26272509, 27188386]; benzo[a]pyrene [PMID 27901495, 30157460, 32234424]; bis(2-ethylhexyl) phthalate [PMID 31163220]; carbamazepine [PMID 25979313]; dorsomorphin [PMID 27188386]; entinostat [PMID 26272509, 27188386]; ethanol [PMID 23378141]; panobinostat [PMID 26272509, 27188386]; phenylmercury acetate [PMID 26272509, 27188386]; trichostatin A [PMID 24935251, 26272509, 27188386]; triclosan [PMID 30510588]; valproic acid [PMID 23179753, 25979313, 28001369, 29154799].